A compound

[Properties]
  Formula: Ag
  Exact mass: 106.9051
  Mol weight: 107.87

[Classification]
  Anatomical Therapeutic Chemical (ATC) classification > D DERMATOLOGICALS > D08 ANTISEPTICS AND DISINFECTANTS > D08A ANTISEPTICS AND DISINFECTANTS > D08AL Silver compounds > D08AL30 this compound

Name of this compound: Silver
KEGG compound C06710
Also called: Argentum; Ag

[Comment]
  ATC code: D08AL30

[Cross-references]
  CAS: 7440-22-4
  PubChem: 8935
  ChEBI: 9141
  NIKKAJI: J3.730C
